ING2 (inhibitor of growth family member 2)
Homo sapiens, CollecTRI2

Regulator class: candidate transcription cofactor
Content: signed links from curated resources and from text mining of abstracts (ExTRI2); counts in brackets are statements of an increase or a decrease

Activated targets (10):
- CASP8 (caspase 8): ExTRI2; PMID 15748897
- CDKN1A (cyclin dependent kinase inhibitor 1A): ExTRI2 (2 up, 1 down); PMID 20890119, 32424454, 20142042, 25672483
- CDKN2A (cyclin dependent kinase inhibitor 2A): ExTRI2; PMID 27305909
- FAS (Fas cell surface death receptor): ExTRI2; PMID 15748897
- HDAC1 (histone deacetylase 1): ExTRI2; PMID 25672483
- HSPA1A (heat shock protein family A (Hsp70) member 1A): ExTRI2; PMID 28944862
- MMP13 (matrix metallopeptidase 13): ExTRI2, TRRUST, SIGNOR (6 up, 0 down); PMID 19437536, 28944862
- SERPINE1 (serpin family E member 1): ExTRI2 (2 up, 0 down); PMID 28944862
- TP53 (tumor protein p53): ExTRI2 (2 up, 0 down); PMID 37488795, 12446115, 16024799
- WTAP (WT1 associated protein): ExTRI2; PMID 35306362

Repressed targets (4):
- AFP (alpha fetoprotein): ExTRI2, SIGNOR (0 up, 4 down); PMID 14522900
- AR (androgen receptor): ExTRI2; PMID 27305909
- BCL2 (BCL2 apoptosis regulator): ExTRI2, TRRUST (0 up, 2 down); PMID 15748897
- HBG1 (hemoglobin subunit gamma 1): ExTRI2 (0 up, 2 down); PMID 22689669

Targets with no sign in the literature, given a positive sign by the database's default rules (3):
- CSH1 (chorionic somatomammotropin hormone 1): ExTRI2; PMID 28944862
- MRPL12 (mitochondrial ribosomal protein L12): ExTRI2; PMID 34434929
- TMEM71 (transmembrane protein 71): ExTRI2, TRRUST; PMID 20676127
